Mir671 (MGI:MGI:3629656)
Organism: Mus musculus
Type: Gene Ontology causal activity model

Annotated activities:
- Mir671 acts causally upstream of or within ossification [direct assay: PMID 25751060]
- Mir671 acts causally upstream of or within sensory perception of sound [expression pattern: PMID 23646144]
- Mir671 acts causally upstream of or within cellular response to leukemia inhibitory factor [expression pattern: PMID 20439489]